Caption: Proposed mechanisms of transcription initiation. In unbranched mechanism 1, abortive synthesis is proposed to occur on the pathway to promoter escape. Branched mechanism 2 proposes two classes of initiating complexes: productive complexes (subscripted P) that escape from the promoter without releasing any short RNA, and nonproductive (abortive) complexes (subscripted NP) that cannot escape and only synthesize and release short RNA. CC, closed complex; EC, escaped (elongation) complex; ITC, initial transcribing complex; OC, open complex; R, RNAP.
Paper: Mechanism of transcription initiation and promoter escape by E. coli RNA polymerase. Kate L. Henderson, et al. Proc Natl Acad Sci U S A. 2017 Apr 11;114(15):E3032-E3040. PMC5393250, F1
Pathway figure: Proposed mechanisms of transcription initiation
